Curated chemical-gene interactions, Comparative Toxicogenomics Database
Organism: Rattus norvegicus

The compound results in increased activity of protein:
- Aldh3a1 (PMID 17126819)

Interactions in context:
- ADH4 protein results in increased metabolism of the compound (PMID 17279314)
- ALDH1A1 protein affects the oxidation of the compound (PMID 17167544)
- Magnesium Chloride inhibits the reaction [ALDH1A1 protein affects the oxidation of the compound] (PMID 17167544)
- Magnesium inhibits the reaction [ALDH1A1 protein affects the oxidation of the compound] (PMID 17167544)
- ALDH1A2 protein binds to and results in increased oxidation of the compound (PMID 23220587)
- [13,17,21-trimethyldocosa-12,16,20-trien-11-one binds to and results in decreased activity of RPE65 protein] which results in decreased abundance of the compound (PMID 16411761)
- [3,7,11-trimethyldodeca-2,6,10-trienoic acid hexadecylamide binds to and results in decreased activity of RPE65 protein] which results in decreased abundance of the compound (PMID 16411761)
- [Isotretinoin binds to and results in decreased activity of RPE65 protein] which results in decreased abundance of the compound (PMID 16411761)

Compound: Retinaldehyde (MeSH D012172)
